# LSM2-8 complex
Organism: Schizosaccharomyces pombe 972h-
Complex Portal accession: CPX-26555
Assembly: Heteroheptamer

Hetero-heptameric complex of seven LSM proteins (LSM2-8) which affects the processing of small stable RNAs (including tRNAs, rRNAs) and pre-mRNAs in the nucleus. The complex is a core part of the U6 snRNP (CPX-26415), where it binds to the U6 RNA and contributes to stabilizing the U6 snRNA and chaperoning it through the splicing process. The LSM2-8 complex is thought to pre-exist in the cell and bind to U6 as a complex.

Properties: LSM1 (O15116) and LSM8 are mutually exclusive and determine both the subcellular location of the complexes as well as their function. LSM8 directs the formation of the LSM2-8 complex that localizes in the nucleus and forms, together with the U6 snRNA, the U6 snRNP. Complex shares a preference for the 3' ends of RNAs and the 3' oligouridinylated (oligo-U) tracts of the U6 snRNA, the latter blocks its degradation by exonucleases.

Gene Ontology: mRNA splicing, via spliceosome (GO:0000398); RNA binding (GO:0003723); Lsm2-8 complex (GO:0120115); telomerase holoenzyme complex assembly (GO:1905323)

Components:
- lsm4 (LSM complex subunit lsm4, UniProt O14352), 1 copy
- lsm5 (LSM complex subunit lsm5, UniProt O42978), 1 copy
- lsm8 (LSM2-LSM8 complex subunit lsm8, UniProt O74483), 1 copy
- lsm7 (LSM complex subunit lsm7, UniProt O74499), 1 copy
- lsm2 (LSM complex subunit lsm2, UniProt O94408), 1 copy
- lsm6 (LSM complex subunit lsm6, UniProt Q9UUI1), 1 copy
- lsm3 (LSM complex subunit lsm3, UniProt Q9Y7M4), 1 copy

PDB structures: 6PPN
Evidence: physical interaction evidence used in manual assertion (ECO:0000353); wwpdb:6PPP
References: PMID 22446625, PMID 32518066